Organism: Klebsiella pneumoniae subsp. pneumoniae (strain ATCC 700721 / MGH 78578)

Member: Glycogen debranching enzyme, gene glgX (KPN78578_37600), UniProt A6TF50, EC 3.2.1.196
  Hydrolysis of (1->6)-alpha-D-glucosidic linkages to branches with degrees of polymerization of three or four glucose residues in limit dextrin.
  Function: Removes maltotriose and maltotetraose chains that are attached by 1,6-alpha-linkage to the limit dextrin main chain, generating a debranched limit dextrin.
  Evidence for the pathway: by sequence model

Pathway: glycogen degradation (glycan degradation) in Klebsiella pneumoniae subsp. pneumoniae (strain ATCC 700721 / MGH 78578).
